RHEA:14005: cystathionine gamma-lyase

Enzyme classification: EC 4.4.1.1, cystathionine gamma-lyase
Equation: L,L-cystathionine + H2O = 2-oxobutanoate + L-cysteine + NH4(+)
Left side:
- L,L-cystathionine [L-cystathionine dizwitterion]: CHEBI:58161; formula C7H14N2O4S, charge 0; SMILES [NH3+][C@@H](CCSC[C@H]([NH3+])C(=O)[O-])C(=O)[O-]
- H2O [water]: CHEBI:15377; formula H2O, charge 0; SMILES O
Right side:
- 2-oxobutanoate: CHEBI:16763; formula C4H5O3, charge -1; SMILES CCC(=O)C(=O)[O-]
- L-cysteine [L-cysteine zwitterion]: CHEBI:35235; formula C3H7NO2S, charge 0; SMILES [NH3+][C@@H](CS)C(=O)[O-]
- NH4(+) [ammonium]: CHEBI:28938; formula H4N, charge 1; SMILES [NH4+]
Reaction SMILES (left to right): [NH3+][C@@H](CCSC[C@H]([NH3+])C(=O)[O-])C(=O)[O-].[H]O[H]>>CCC(=O)C(=O)[O-].[NH3+][C@@H](CS)C(=O)[O-].[H][N+]([H])([H])[H]
Status: approved, chemically balanced.
Gene Ontology function: GO:0004123 cystathionine gamma-lyase activity
Cross-references: Reactome R-HSA-1614583.5; MetaCyc RXN-15130; KEGG R01001
Comment: Multi-step reaction: RHEA:24910 + RHEA:39967 + RHEA:39975.

Enzymes curated in Swiss-Prot (12 proteins, 12 organisms):
- Arabidopsis thaliana (Mouse-ear cress): DES1, Bifunctional cystathionine gamma-lyase/cysteine synthase (F4K5T2; experimental; PMID:19955263)
- Bacillus subtilis (strain 168): mccB, Cystathionine gamma-lyase (O05394; experimental; PMID:17056751)
- Homo sapiens (Human): CTH, Cystathionine gamma-lyase (P32929; physiological direction left-to-right; experimental; PMID:10212249, PMID:10727430, PMID:18476726, PMID:19261609)
- Rattus norvegicus (Rat): Cth, Cystathionine gamma-lyase (P18757; physiological direction left-to-right; experimental; PMID:13525371, PMID:6456763)
- Saccharomyces cerevisiae (strain ATCC 204508 / S288c) (Baker's yeast): CYS3, Cystathionine gamma-lyase (P31373; physiological direction left-to-right; experimental; PMID:1577698, PMID:8335636, PMID:8511969)
- Bos taurus (Bovine): CTH, Cystathionine gamma-lyase (Q58DW2)
- Caenorhabditis elegans: cth-2, Putative cystathionine gamma-lyase 2 (P55216)
- Dictyostelium discoideum (Social amoeba): cysA, Cystathionine gamma-lyase (Q55DV9; physiological direction left-to-right; by similarity)
- Macaca fascicularis (Crab-eating macaque) (Cynomolgus monkey): CTH, Cystathionine gamma-lyase (Q60HG7; physiological direction left-to-right; by similarity)
- Mus musculus (Mouse): Cth, Cystathionine gamma-lyase (Q8VCN5; physiological direction left-to-right; by similarity)
- Streptomyces coelicolor (strain ATCC BAA-471 / A3(2) / M145): cysA, Putative cystathionine gamma-lyase (Q59829)
- Sus scrofa (Pig): CTH, Cystathionine gamma-lyase (Q19QT7; physiological direction left-to-right; by similarity)

Literature: PMID:10212249, PMID:17056751, PMID:18948540, PMID:19955263, PMID:19019829
